Glycan: (Glc)1 (Ser)1
KEGG glycan G12561

Properties
- Mass: 162.1 (Ser)
- Composition: (Glc)1 (Ser)1

Cross-references
- CCSD
- :
- 37522
- 37943
- 38184
- 38185
- 38191
- 38192
- 43894
- 43927
- 45565
- 45566
- 45567
- GlyTouCan:
- G71142DF
